Mefenacet
KEGG compound C14525
Also called: 2-(1,3-Benzothiazol-2-yloxy)-N-methylacetanilide

Properties
* Formula: C16H14N2O2S
* Exact mass: 298.0776
* Mol weight: 298.36

Classification
* Pesticides > Pesticides > Herbicides > Amide herbicides

Cross-references
* CAS: 73250-68-7
* PubChem: 17395525
* ChEBI: 34830
* NIKKAJI: J133.202C
